Curated chemical-gene interactions, Comparative Toxicogenomics Database
Organism: Mus musculus

Effects on cell and tissue processes:
- [[Dietary Fats results in increased susceptibility to A357300] which affects fatty acid metabolic process] which results in increased abundance of the compound, in Adipose Tissue, Brown (PMID 31048375)
- [[Dietary Fats results in increased susceptibility to CKD732] which affects fatty acid metabolic process] which results in increased abundance of the compound, in Adipose Tissue, Brown (PMID 31048375)

Compound: Galactosylceramides (MeSH D005699)
